Vitamin D’s role in skeletal muscle
The “Sunshine Vitamin” and Its Antioxidant Benefits for Enhancing Muscle Function. Cristina Russo, et al. Nutrients. 2024 Jul;16(14). PMC11279438, F1

Vitamin D’s role in skeletal muscle. Vitamin D can be acquired through skin synthesis or from diet. Both vitamin D3 and D2 undergo the same metabolic processes to produce their active forms. While the primary role of vitamin D is to regulate calcium levels and ensure skeletal and muscle health, it also serves as a powerful immunoregulator, influencing the inflammatory response, muscle damage, and aerobic capacity. Circulating 25(OH)D binds to the carrier protein DBP. PTH promotes renal Ca2+ retention and activates the synthesis of active vitamin D, which, in conjunction with the vitamin D receptor (VDR), facilitates Ca2+ and phosphate absorption. Vitamin D deficiency (VDD) or inadequate sun exposure can elevate PTH levels, leading to skeletal fragility. In skeletal muscle, the 25(OH)D-DBP complex is transported into target cells through the LRP2/CUBN transmembrane complex. Inside the cell, the D-DBP complex associates with cytoplasmic actin. 1,25(OH)2D triggers the expression of protein 1, affecting MyoD1 activation. Vitamin D also regulates the FOXO3 signaling pathways, enhancing myoblast self-renewal. VDR expression in skeletal muscle promotes muscle protein synthesis, is crucial for maintaining muscle mass, and aids in muscle regeneration. Abbreviations in alphabetical order: 1,25(OH)2D3—calcitriol; FOXO—forkhead family of transcription factors; LRP2/CUBN—megalin–cubilin transmembrane complex; MyoD1—myogenic determination factor 1; PTH—parathyroid hormone; DBP—vitamin D binding protein; vitamin D receptor (VDR)

Candidate Homo sapiens genes, from OCR of the figure and alias matching: DBP, LRP2, CUBN, VDR, FOXO3
